Proposed biosynthetic model for endocrocin synthesis in A
Genome-Based Cluster Deletion Reveals an Endocrocin Biosynthetic Pathway in Aspergillus fumigatus. Fang Yun Lim, et al. Appl Environ Microbiol. 2012 Jun;78(12):4117-4125. PMC3370519, Fig 7

Proposed biosynthetic model for endocrocin synthesis in A. fumigatus.

Candidate Homo sapiens genes, from OCR of the figure and alias matching: SAT1, NDUFAB1
